A drug

Properties:
  Formula: C18H19F2N5O4
  Exact mass: 407.1405
  Mol weight: 407.37

Efficacy:
  Antineoplastic, Phosphatidylinositol 3-kinase inhibitor

Diseases:
  Breast cancer (endocrine-resistant, PIK3CA mutated, HR positive, HER2 negative)

Targets:
  PIK3CA

Pathways of the targets:
  PI3K-Akt signaling pathway (hsa04151)
  B cell receptor signaling pathway (hsa04662)
  Pathways in cancer (hsa05200)

Networks:
  PI3K signaling (cancer) (nt06214)
  Breast cancer (nt06270)

Class:
  Antineoplastic
  DG03139  PI3K inhibitor

This drug is Inavolisib (USAN/INN).
KEGG drug D11942
Also called: Itovebi (TN)

Classification:
  Anatomical Therapeutic Chemical (ATC) classification > L ANTINEOPLASTIC AND IMMUNOMODULATING AGENTS > L01 ANTINEOPLASTIC AGENTS > L01E PROTEIN KINASE INHIBITORS > L01EM Phosphatidylinositol-3-kinase (Pi3K) inhibitors > L01EM06 Inavolisib
  USP drug classification > Antineoplastics > Molecular Target Inhibitors > Phosphatidylinositol-3-Kinase (PI3K) Inhibitors > Inavolisib
  Drug groups > Antineoplastic > DG03139  PI3K inhibitor
  Target-based classification of drugs > Enzymes > Transferases (EC2) > Phosphotransferase > PIK3CA
  New drug approvals in the USA [br08319.html] > New molecular entities and new therapeutic biological products
  New drug approvals in Europe [br08329.html] > European public assessment reports (EPAR) authorised medicine
  New drug approvals in the USA, Europe and Japan [br08328.html] > Approval dates by FDA, EMA and PMDA
  Pharmacogenomic biomarkers [br08341.html] > Somatic variations in targeted cancer therapies

Comment:
  ATC code: L01EM06
  Product: D11942<US>

Cross-references:
  CAS: 2060571-02-8
  PubChem: 497620355
  PDB-CCD: X3N[PDBj]
